Regulon: nac regulon
Organism: Escherichia coli str. K-12 substr. MG1655
Source: Abasy Atlas
Regulator gene: b1988, DNA-binding transcriptional dual regulator Nac

Activated targets (12):
- nupC (b2393), nucleoside:H+ symporter NupC: strong evidence
- codB (b0336), cytosine transporter: strong evidence
- codA (b0337), cytosine/isoguanine deaminase: strong evidence
- gabT (b2662), 4-aminobutyrate aminotransferase monomer: strong evidence
- gabP (b2663), 4-aminobutyrate:H+ symporter: strong evidence
- ydcS (b1440), YdcS: strong evidence
- gabD (b2661), succinate-semialdehyde dehydrogenase (NADP(+)) GabD: strong evidence
- patD (b1444), γ-aminobutyraldehyde dehydrogenase: strong evidence
- ydcV (b1443), YdcV: strong evidence
- feaR (b1384), FeaR DNA-binding transcriptional activator: strong evidence
- ydcU (b1442), YdcU: strong evidence
- ydcT (b1441), YdcT: strong evidence

Repressed targets (9):
- mnmG (b3741), protein involved in modification of U34 in tRNA: strong evidence
- gltB (b3212), glutamate synthase, large subunit: strong evidence
- gltD (b3213), glutamate synthase, small subunit: strong evidence
- mioC (b3742), flavoprotein involved in biotin synthesis: strong evidence
- gltF (b3214), periplasmic protein: strong evidence
- nac (b1988), Nac DNA-binding transcriptional dual regulator: strong evidence
- gdhA (b1761), GdhA: strong evidence
- serA (b2913), phosphoglycerate dehydrogenase: strong evidence
- asnC (b3743), AsnC: strong evidence
